Organism: Homo sapiens

Regulation collected from pathway and interaction resources:
- [this gene product] ([this gene product]) acts on [this gene product] [CellChatDB; PMID 32694982, 35253643]
- PCDHA10 (Protocadherin alpha-10) activates [this gene product] [SIGNOR; PMID 16697637]
- PCDHA2 (Protocadherin alpha-2) activates [this gene product] [SIGNOR; PMID 16697637]
- AR (Androgen receptor) regulates transcription of [this gene product] [HTRIdb; PMID 20610535]

Intercellular roles and location: adhesion, cell adhesion, cell surface, cell surface ligand, extracellular, intracellular, plasma membrane, plasma membrane transmembrane, receptor, transmembrane

Target: PCDHGA9
Identifier: Q9Y5G4
Protein name: Protocadherin gamma-A9